Ortholog: fumitremorgin C monooxygenase
KEGG ortholog K17826
Symbol: FTMG, CYP5067A
EC: 1.14.14.119

Reactions catalysed
- Fumitremorgin C + 2 [Reduced NADPH---hemoprotein reductase] + 2 Oxygen <=> 12alpha,13alpha-Dihydroxyfumitremorgin C + 2 [Oxidized NADPH---hemoprotein reductase] + 2 H2O (R10414)

Pathways
- Staurosporine biosynthesis (map00404)
- Metabolic pathways (map01100)
- Biosynthesis of secondary metabolites (map01110)

Modules
- Fumitremorgin alkaloid biosynthesis, tryptophan + proline => fumitremorgin C/A (M00786)

Functional classification
- KEGG Orthology (KO) > Brite Hierarchies > Protein families: metabolism > Cytochrome P450
- Enzymes > 1. Oxidoreductases > 1.14  Acting on paired donors, with incorporation or reduction of molecular oxygen > 1.14.14  With reduced flavin or flavoprotein as one donor, and incorporation of one atom of oxygen into the other donor > 1.14.14.119  fumitremorgin C monooxygenase
- Cytochrome P450 > Cytochrome P450, fungi type > CYP5067 family

Cross-references
- COG: COG2124

References
- Kato N et al. Identification of cytochrome P450s required for fumitremorgin biosynthesis in Aspergillus fumigatus. Chembiochem 10:920-8 (2009) doi:10.1002/cbic.200800787
